MNXR136154: b-ketoacyl synthetase (n-C16:1)

Reaction: acetyl-CoA (MNXM1104266) + 7 malonyl-CoA (MNXM1106093) + 13 NADPH (MNXM738702) = 7 CO2 (MNXM13) + 13 NADP(+) (MNXM5) + 8 CoA (MNXM727276) + hexadecenoate (MNXM900) + 6 H2O (WATER)
Not balanced or not checked.

The same reaction in each source database:
- ModelSEED rxn10036 (b-ketoacyl synthetase (n-C16:1); KAS7): 13 NADPH + Acetyl-CoA + 19 H+ + 7 Malonyl-CoA = 6 H2O + 13 NADP + 8 CoA + 7 CO2 + hexadecenoate
